Camk2g (MGI:MGI:88259)
GO-CAM causal activity model. Organism: Mus musculus.

Annotated activities:
- Camk2g acts causally upstream of or within calcium ion transport [mutant phenotype: PMID 12660151]
- Camk2g acts causally upstream of or within protein autophosphorylation [mutant phenotype: PMID 12660151]
- Camk2g acts causally upstream of or within G1/S transition of mitotic cell cycle [mutant phenotype: PMID 12660151]
- Camk2g has protein serine/threonine kinase activity [mutant phenotype: PMID 12660151]
Other statements:
- Camk2g (located in postsynaptic density) [direct assay: PMID 17114649]